MNXR100297: L-glutamate secretion via secretory vesicle (ATP driven)

Reaction: H(+) [side 1] + ADP [side 1] + L-glutamate [side 2] + phosphate [side 1] = ATP [side 1] + L-glutamate [side 1] + H2O [side 1]
Mass and charge balanced. Transport between compartments.
Compounds:
- H(+) (MNXM1; mnx:PROTON), H, charge 1, SMILES [H+]
- ADP (MNXM40333; chebi:456216), C10H12N5O10P2, charge -3, SMILES NC1=NC=NC2=C1N=CN2[C@@H]1O[C@H](COP(=O)([O-])OP(=O)([O-])[O-])[C@@H](O)[C@H]1O
- L-glutamate (MNXM741173; chebi:29985), C5H8NO4, charge -1, SMILES [NH3+][C@@H](CCC(=O)[O-])C(=O)[O-]
- phosphate (MNXM9; chebi:43474), HO4P, charge -2, SMILES [H]OP(=O)([O-])[O-]
- ATP (MNXM3; chebi:30616), C10H12N5O13P3, charge -4, SMILES NC1=NC=NC2=C1N=CN2[C@@H]1O[C@H](COP(=O)([O-])OP(=O)([O-])OP(=O)([O-])[O-])[C@@H](O)[C@H]1O
- H2O (WATER; mnx:WATER), H2O, charge 0, SMILES [H]O[H]
EC numbers: 3.6.3.21 (Transferred entry: 7.4.2.1)

The same reaction in each source database:
- BiGG GLUVESSEC (L-glutamate secretion via secretory vesicle (ATP driven)): ADP C10H12N5O10P2 [cytosol] + H+ [cytosol] + Phosphate [cytosol] + L-Glutamate [extracellular] = ATP C10H12N5O13P3 [cytosol] + L-Glutamate [cytosol] + H2O H2O [cytosol]
- VMH GLUVESSEC: Water [cytosol] + ATP [cytosol] + L-glutamate [cytosol] => h [cytosol] + ADP [cytosol] + hydrogenphosphate [cytosol] + L-glutamate [extracellular]
